L-lysine biosynthesis via DAP pathway in Idiomarina loihiensis (strain ATCC BAA-735 / DSM 15497 / L2-TR)

Class: Amino-acid biosynthesis

Sub-pathway: (S)-tetrahydrodipicolinate from L-aspartate
Step 3 of 4: 4-hydroxy-tetrahydrodipicolinate synthase, gene dapA (IL1460), UniProt Q5QU03, EC 4.3.3.7
  L-aspartate 4-semialdehyde + pyruvate = (2S,4S)-4-hydroxy-2,3,4,5-tetrahydrodipicolinate + H2O + H(+) [RHEA:34171]
  Location: Cytoplasm
  Function: Catalyzes the condensation of (S)-aspartate-beta-semialdehyde [(S)-ASA] and pyruvate to 4-hydroxy-tetrahydrodipicolinate (HTPA).
  Evidence for the pathway: by sequence model
Step 4 of 4: 4-hydroxy-tetrahydrodipicolinate reductase, gene dapB (IL0982), UniProt Q5QXL5, EC 1.17.1.8
  (S)-2,3,4,5-tetrahydrodipicolinate + NAD(+) + H2O = (2S,4S)-4-hydroxy-2,3,4,5-tetrahydrodipicolinate + NADH + H(+) [RHEA:35323]
  (S)-2,3,4,5-tetrahydrodipicolinate + NADP(+) + H2O = (2S,4S)-4-hydroxy-2,3,4,5-tetrahydrodipicolinate + NADPH + H(+) [RHEA:35331]
  Location: Cytoplasm
  Function: Catalyzes the conversion of 4-hydroxy-tetrahydrodipicolinate (HTPA) to tetrahydrodipicolinate.
  Evidence for the pathway: by sequence model

Sub-pathway: LL-2,6-diaminopimelate from (S)-tetrahydrodipicolinate (succinylase route)
Step 1 of 3: 2,3,4,5-tetrahydropyridine-2,6-dicarboxylate N-succinyltransferase, gene dapD (IL0848), UniProt Q5QXS9, EC 2.3.1.117
  (S)-2,3,4,5-tetrahydrodipicolinate + succinyl-CoA + H2O = (S)-2-succinylamino-6-oxoheptanedioate + CoA [RHEA:17325]
  Location: Cytoplasm
  Evidence for the pathway: by sequence model
Step 3 of 3: Succinyl-diaminopimelate desuccinylase, gene dapE (IL1455), UniProt Q5QTZ3, EC 3.5.1.18
  N-succinyl-(2S,6S)-2,6-diaminopimelate + H2O = (2S,6S)-2,6-diaminopimelate + succinate [RHEA:22608]
  Cofactors: Zn(2+), Co(2+)
  Evidence for the pathway: by sequence model

Sub-pathway: DL-2,6-diaminopimelate from LL-2,6-diaminopimelate
Step 1 of 1: Diaminopimelate epimerase, gene dapF (IL2555), UniProt Q5QUS6, EC 5.1.1.7
  (2S,6S)-2,6-diaminopimelate = meso-2,6-diaminopimelate [RHEA:15393]
  Location: Cytoplasm
  Evidence for the pathway: by sequence model
